Pathway figure: RNA helicases
Paper: RNA helicases. George W. Owttrim. RNA Biol. 2013 Jan 1;10(1):96-110. PMC3590241, F3

Caption: Figure 3. RNA helicases in E. coli ribosome assembly. The relative order of RNA helicase function in ribosome assembly and the sizes of intermediate 50S subunit particles that accumulate in RNA helicase mutants are indicated. RhlE functions early in the assembly process and is proposed to dictate whether assembly will follow an SrmB- or DeaD-specific pathway. Whether the ribosome biosynthetic pathway involves both RNA helicases or if separate SrmB- and DeaD-specific pathways function at high and low temperature, respectively, is not known. SrmB interaction with L4, L24 and the 23S rRNA indicates that it functions before DeaD however there is crosstalk between the two helicases as DeaD overexpression partially rescues the assembly defect in ΔsrmB cells (black dotted arrow). SrmB is required to form the L1024 G-ribo wrench pseudoknot, providing the nucleation site for L13 and subsequent events early in ribosome assembly. The role of DbpA in assembly is controversial but is reported to act late in the process, performing a function that occurs in the absence of DbpA, but not in cells expressing both wild type and mutant R331A proteins., DeaD has also been shown to be required for a very late step in 30S assembly involving 16S rRNA.deaD inactivation is partially alleviated by overexpression of cold-induced proteins, RNase R or CspA,, and also RhlE (green dotted arrow), which catalyze RNA unwinding.,, These observations suggest that DeaD functions to remove inhibitory RNA secondary structures whose stability is enhanced at low temperature. The overall objective is to produce stress-condition-specific ribosomes differing in their subunit composition e.g., a cold adapted ribosome. The figure is adapted from Shajani et al.
